Reaction: (+)-neomenthol + NADP(+) = NADPH + Phellandral
Not balanced or not checked.
Compounds:
- (+)-neomenthol (MNXM3117; chebi:15402), C10H20O, charge 0, SMILES CC(C)[C@@H]1CC[C@@H](C)C[C@@H]1O
- NADP(+) (MNXM5; chebi:58349), C21H25N7O17P3, charge -3, SMILES NC(=O)C1=CC=C[N+]([C@@H]2O[C@H](COP(=O)([O-])OP(=O)([O-])OC[C@H]3O[C@@H](N4C=NC5=C4N=CN=C5N)[C@H](OP(=O)([O-])[O-])[C@@H]3O)[C@@H](O)[C@H]2O)=C1
- NADPH (MNXM738702; chebi:57783), C21H26N7O17P3, charge -4, SMILES NC(=O)C1=CN([C@@H]2O[C@H](COP(=O)([O-])OP(=O)([O-])OC[C@H]3O[C@@H](N4C=NC5=C4N=CN=C5N)[C@H](OP(=O)([O-])[O-])[C@@H]3O)[C@@H](O)[C@H]2O)C=CC1
- Phellandral (MNXM74856; chebi:167401), C10H16O, charge 0, SMILES CC(C)C1CC=C(C=O)CC1

The same reaction in each source database:
- ModelSEED: NADP + (+)-Neomenthol = NADPH + 3 H+ + 4-isopropylcyclohexenecarbaldehyde

Names: alcohol dehydrogenase [NAD(P)+]; ALCOHOL-DEHYDROGENASE-NADP+-RXN.c.metaexp.CPD-12467_CPD-1905_NADP_NADPH; alcohol dehydrogenase [NAD(P)]; alcohol:NAD(P)+ oxidoreductase; aldehyde reductase (NADPH/NADH); retinal reductase; alcohol dehydrogenase [NAD(P)(+)]
EC numbers: 1.1.1.71 (alcohol dehydrogenase [NAD(P)(+)])
Source identifiers: ModelSEED rxn35876
MetaNetX MNXR181212
